SynGO synapse annotation of Abi2
GO-CAM causal activity model. Organism: Mus musculus.
Rationale: Immunohistochemistry on primary neurons from P2 hippocampus (DIV14-DIV21) from wild-type or Abi2-/- mice shows localization of Abi2 at dendritic spines. Furthermore analysis of dendritic spines in pyramidal neurons of neocortexes and CA1 regions of the hippocampus shows that loss of Abi2 results in aberrant spine morphology and density.. Experimental description: C57BL/6 mice
Gene products: Abi2

Annotated activities:
1. activity of Abi2 [cell-based assay, confocal microscopy, immunodetection assay, knockout: PMID 15572692]
   occurs in: postsynaptic actin cytoskeleton (part of glutamatergic synapse (part of hippocampal formation)) [PMID 15572692]